4-hydroxy-2-nonenal detoxification
Source: HumanCyc, through Pathway Commons. Organism: Homo sapiens.
The pairs below are inferred automatically from reactions and complexes. Any citations are for those, not for the pair itself.

Relations between its molecules:
4-hydroxynon-2-enal is consumed under control of GSTA1, GSTA3, GSTA5, GSTP1; GSTA4 [PMID 2619714, 7878679, 8142470, 8203886, 9461507, 10514034 and 8 more].
glutathionate(1-) is consumed under control of GSTA1 [PMID 6989049, 8182750, 8203914, 8331657, 8431482, 9551553 and 20 more]; GSTA3, GSTA4, GSTA5 [PMID 8182750, 8203914, 8331657, 8431482, 9551553, 9839448 and 15 more]; GSTP1 [PMID 807573, 3395122, 3457020, 8182750, 8203914, 8331657 and 23 more].
acetyl-CoA(4-) is used to produce coenzyme A(4-) [PMID 34392, 676035, 1121274, 1127438, 1339386, 1358203 and 233 more].
4-hydroxynon-2-enal reacts with glutathionate(1-).

Genes (5): GSTA1, GSTA3, GSTA4, GSTA5, GSTP1
Small molecules (4): 4-hydroxynon-2-enal; acetyl-CoA(4-); coenzyme A(4-); glutathionate(1-)